NGF Enhances CGRP Release Evoked by Capsaicin from Rat Trigeminal Neurons: Differential Inhibition by SNAP-25-Cleaving Proteases
NGF Enhances CGRP Release Evoked by Capsaicin from Rat Trigeminal Neurons: Differential Inhibition by SNAP-25-Cleaving Proteases. Mariia Belinskaia, et al. Int J Mol Sci. 2022 Jan;23(2):892. PMC8778182, F7

NGF induces a minor increase in Ca2+- and SNARE-dependent CGRP release, whereas it greatly enhances the CAP-evoked exocytosis which is blocked by BoNT/A and/EA at low [CAP] but only abolished by BoNT/EA at higher [CAP]. (A) Illustrates the effect of acute NGF on CGRP exocytosis from control neonatal rat TGNs starved of the neurotrophin for 2 days, and (B) in TGNs pre-treated with BoNT/A or /EA. (A) NGF binds to its receptor TrkA, activates the signalling cascades shown [], and induces Ca2+ influx by an unidentified mechanism (?). Elevated intracellular Ca2+ ([Ca2+]i) triggers the fusion of large dense core vesicles (LDCVs) via SNARE-complexes (VAMP, syntaxin-1 and SNAP-25), thereby, causing exocytotic release of CGRP and surface delivery of vesicle constituents. This acute potentiation by NGF can involve the phosphatidylinositol 3-kinase—Src (PI3K-Src) pathway, which promotes trafficking of LDCVs, and insertion of their TRPV1 channels into the plasmalemma by Ca2+-regulated exocytosis (blue arrows) c.f. [,]. Additionally, the phospholipase C γ (PLCγ) cascade leads to sensitisation of TRPV1 already on the plasmalemma (red dashed arrows) []. The outcome of these composite influences of NGF on TRPV1 is that when the channel is activated by CAP [Ca2+]I is raised even more than normally [,,] and this further enhances CGRP release (). (B) The proteases of BoNT/A and/EA delete 9 (purple arrow) and 26 (green arrow) residues from SNAP-25 (Insert), respectively, preventing the fusion of LDCVs; this blocks the minimal CGRP exocytosis elicited by NGF (arrow with crosses, left) and its enhancement of the release evoked by 20 nM CAP () (arrow with crosses, centre). Stronger stimulation of TRPV1 with 1 µM CAP () induces a lot more Ca2+ influx ([Ca2+]i, ([Ca2+]i, ([Ca2+]i; ) which causes a moderate increase in CGRP release but overcomes the inhibition by BoNT/A (purple cross with broken lines, right) while/EA (green cross, right) remains effective in diminishing CGRP release. Acute sensitisation by NGF of TRPV1 selectively enhances neuropeptide exocytosis stimulated by low [CAP] (<100 nM) and only moderately affects responses to ≥100 nM CAP (B). Despite being impotent against 1 µM CAP-evoked CGRP release in starved cells ((B),, and G), BoNT/A partially inhibits the moderate NGF-enhancement of 1 µM CAP-evoked CGRP release (G), implicating membrane trafficking in the sensitisation process (B, PI3K-Src stimulated pathway) in accordance with its inhibition of NGF-induced, Ca2+-dependent CGRP exocytosis (E).
